TRNA-queuosine biosynthesis in Acinetobacter baumannii (strain ATCC 17978 / DSM 105126 / CIP 53.77 / LMG 1025 / NCDC KC755 / 5377)

Class: tRNA modification

Member: S-adenosylmethionine:tRNA ribosyltransferase-isomerase, gene queA (A1S_2910), UniProt A3M8S1, EC 2.4.99.17
  7-aminomethyl-7-carbaguanosine(34) in tRNA + S-adenosyl-L-methionine = epoxyqueuosine(34) in tRNA + adenine + L-methionine + 2 H(+) [RHEA:32155]
  Location: Cytoplasm
  Evidence for the pathway: by sequence model
Member: NADPH-dependent 7-cyano-7-deazaguanine reductase, gene queF (A1S_2313), UniProt A3M741, EC 1.7.1.13
  7-aminomethyl-7-carbaguanine + 2 NADP(+) = 7-cyano-7-carbaguanine + 2 NADPH + 3 H(+) [RHEA:13409]
  Location: Cytoplasm
  Evidence for the pathway: by sequence model
Member: Queuine tRNA-ribosyltransferase, gene tgt (A1S_2912), UniProt A3M8S3, EC 2.4.2.29
  7-aminomethyl-7-carbaguanine + guanosine(34) in tRNA = 7-aminomethyl-7-carbaguanosine(34) in tRNA + guanine [RHEA:24104]
  Cofactors: Zn(2+)
  Function: Catalyzes the base-exchange of a guanine (G) residue with the queuine precursor 7-aminomethyl-7-deazaguanine (PreQ1) at position 34 (anticodon wobble position) in tRNAs with GU(N) anticodons (tRNA-Asp, -Asn, -His and -Tyr). Catalysis occurs through a double-displacement mechanism. The nucleophile active site attacks the C1' of nucleotide 34 to detach the guanine base from the RNA, forming a covalent enzyme-RNA intermediate. The proton acceptor active site deprotonates the incoming PreQ1, allowing a nucleophilic attack on the C1' of the ribose to form the product. After dissociation, two additional enzymatic reactions on the tRNA convert PreQ1 to queuine (Q), resulting in the hypermodified nucleoside queuosine (7-(((4,5-cis-dihydroxy-2-cyclopenten-1-yl)amino)methyl)-7-deazaguanosine).
  Evidence for the pathway: by sequence model
